MNXR155399: reaction in the MetaNetX namespace

Reaction: CDP-1,2-ditetradecanoylglycerol (MNXM1092682) + Sn-glycerol-3-phosphate (MNXM1094126) = Phosphatidylglycerophosphate ditetradecanoyl (MNXM1093960) + CMP (MNXM1103302)
Not balanced or not checked.
Compounds:
- CDP-1,2-ditetradecanoylglycerol (MNXM1092682; biggM:cdpdtetdecglc)
- Sn-glycerol-3-phosphate (MNXM1094126; biggM:sng3p)
- Phosphatidylglycerophosphate ditetradecanoyl (MNXM1093960; biggM:pgpditetdec)
- CMP (MNXM1103302; chebi:60377), C9H12N3O8P, charge -2, SMILES NC1=NC(=O)N([C@@H]2O[C@H](COP(=O)([O-])[O-])[C@@H](O)[C@H]2O)C=C1

The same reaction in each source database:
- BiGG CTPTHD: CMP C9H12N3O8P + Phosphatidylglycerophosphate ditetradecanoyl = Sn-glycerol-3-phosphate + CDP-1,2-ditetradecanoylglycerol
